MetaCyc pathway: 2-chloroacrylate degradation I

9 reactions in ModelSEED biochemistry, ordered through shared intermediates.

1. rxn40222 | (S)-2-chloropropanoate:NADP+ oxidoreductase | NADPH + H+ + 2-Chloroacrylate => NADP + (S)-2-Chloropropanoate | EC 1.3.1.103; dG'0 -16.1 +/- 1.8 kcal/mol (dGPredictor)
2. rxn41839 | 2-chloroacrylate reductase | H2O + (S)-2-Chloropropanoate <=> H+ + Cl- + D-Lactate | EC 3.8.1.2
3. rxn08783 | DLACTDEHYDROGFAD-RXN.c.metaexp.CPD-9956_UBIQUINONE-8 | D-Lactate + Ubiquinone-8 => Pyruvate + Ubiquinol-8 | EC 1.1.-.-, 1.1.2.4, 1.1.5.-
4. rxn36705 | DLACTDEHYDROGFAD-RXN.c.metaexp.2-METHYL-3-PHYTYL-14-NAPHTHOQUINONE_CPD-12831 | D-Lactate + Vitamin K1 <=> Pyruvate + Phytonadiol | EC 1.1.-.-
5. rxn36706 | DLACTDEHYDROGFAD-RXN.c.metaexp.CPD-12115_DEMETHYLMENAQUINONE | D-Lactate + 2-Demethylmenaquinone 8 <=> Pyruvate + 2-Demethylmenaquinol 8 | EC 1.1.-.-
6. rxn19575 | DLACTDEHYDROGFAD-RXN.c | D-Lactate + ETR-Quinones <=> Pyruvate + ETR-Quinols | EC 1.1.-.-
7. rxn36707 | DLACTDEHYDROGFAD-RXN.c.metaexp.CPD-9957_UBIQUINONE-9 | D-Lactate + Ubiquinone-9 => Pyruvate + ubiquinol(9) | EC 1.1.-.-
8. rxn36708 | DLACTDEHYDROGFAD-RXN.c.metaexp.CPD-9958_UBIQUINONE-10 | D-Lactate + Ubidecarenone => Pyruvate + ubiquinol(10) | EC 1.1.-.-
9. rxn45887 | unnamed reaction | D-Lactate + Ubiquinones <=> Pyruvate + Ubiquinols | EC 1.1.5.12

Classes: 2-Chloroacrylate-Degradation; Chlorinated Compound Degradation; Degradation/Utilization/Assimilation